EC 1.23.5.1: violaxanthin de-epoxidase (BRENDA) (part 1 of 3)
Reaction: antheraxanthin + L-ascorbate = zeaxanthin + L-dehydroascorbate + H2O
Class: Oxidoreductases > Reducing C-O-C group as acceptor > With a quinone or similar compound as acceptor
Synonyms: AhVDE, CsVDE, EC 1.10.99.3, lipocalin-like protein, NPQ1, VDE, Vio de-epoxidase, violaxanthin de-epoxidase, Vx de-epoxidase, ZmVDE1
BRENDA pathways: carotenoid biosynthesis
KEGG pathways: Biosynthesis of secondary metabolites; Carotenoid biosynthesis
MetaCyc pathways: violaxanthin, antheraxanthin and zeaxanthin interconversion

Protein:
- Lactuca sativa, Triticum aestivum, Spinacia oleracea, Solanum lycopersicum, Mantoniella squamata, Arabidopsis thaliana, Lemna trisulca, Prunus armeniaca, Asplenium ceterach, Phaeodactylum tricornutum, Thalassiosira pseudonana, Mantoniella squamata CCAP 1965/1, Cucumis sativus, Zea mays subsp. parviglumis [Yamamoto 1978, Latowski 2000, Latowski 2004, Kawano 2000, Wehner 2004, Grotz 1999, Arvidsson 1996, Gisselsson 2004, Kuwabara 1999, Havir 1997, Hager 1994, Frommolt 2001, Hieber 2002, Goss 2003, Goss 2005, Latowski 2005, Grouneva 2006, Yamamoto 2006, Vieler 2008, Latwoski 2007, Fernandez-Marin 2009, Goss 2008, Coesel 2008, Latowski 2012, Schaller 2012]
- further papers [Fufezan 2012, Li 2013, Xu 2016]
- L. cv. Kleine Rheinländerin; Pisum sativum [Jahns 1999]
- cultivar Jyothi; Oryza sativa [Vaz 2009]
- cv. Xanthi; Nicotiana tabacum [Bugos 1999]
- duckweed; Lemna trisulca [Latowski 2007]
- var. Romaine; Lactuca sativa [Rockholm 1996]
- C0KZ34; Solanum lycopersicum [Han 2009]
- C0KZ34 (cultivar Zhongshu 4); Solanum lycopersicum [Gao 2010]
- L0HNF3 (cv. Huayu 22); Arachis hypogaea [Yang 2015]
- LOC100281366 (B6SUQ7); Zea mays subsp. mays [Xu 2016]
- VDE (E5FPU5) (cv. Deltastar); Cucumis sativus [Li 2015]
- VDE (R9QL67); Phyllostachys edulis [Gao 2013]
- VDE1 (Q39249); Arabidopsis thaliana [Bugos 1998, Saga 2010, Chen 2014, Simionato 2015]
- VDE1 (Q39249) (ecotype Col-0); Arabidopsis thaliana [Chen 2012]
- VDE1 (Q40593) (cv. Xanthi); Nicotiana tabacum [Bugos 1998]
- VDE1 (Q9SM43); Spinacia oleracea [Emanuelsson 2003, Schaller 2012, Hallin 2015, Hallin 2016]

Reaction and mechanism:
- antheraxanthin + L-ascorbate = zeaxanthin + L-dehydroascorbate + H2O; Mantoniella squamata [Frommolt 2001]
- violaxanthin + L-ascorbate = antheraxanthin + L-dehydroascorbate + H2O ((1a)); Mantoniella squamata [Frommolt 2001]

Natural substrates and products:
- VDE is the first described putative plant lipocalin; Cucumis sativus [Li 2013]
- high concentrations of available violaxanthin, as found in enzyme assays with pure violaxanthin, lead to saturation of the VDE and a strong competition with the intermediate reaction product Ax, thus decreasing the ratio of the second deepoxidation rate to the first de-epoxidation rate; Mantoniella squamata, Mantoniella squamata CCAP 1965/1 [Schaller 2012]
- spinach VDE is able to de-epoxidize violaxanthin bound to spinach or Mantoniella squamata light harvesting complexes in a comparable manner, rate constants for first and second reaction step, overview; Spinacia oleracea [Schaller 2012]
- the level of violaxanthin de-epoxidase changes in an inverse, nonlinear relationship with respect to the VAZ pool (violaxanthin + antheraxanthin + zeaxanthin), suggesting that enzyme levels can be indirectly regulated by the VAZ pool; Nicotiana tabacum [Bugos 1999]
- antheraxanthin + ascorbate -> zeaxanthin + dehydroascorbate + H2O; Triticum aestivum, Spinacia oleracea, Solanum lycopersicum [Gisselsson 2004, Havir 1997, Frommolt 2001, Gao 2010]
- antheraxanthin + ascorbate -> zeaxanthin + dehydroascorbate + H2O (de-epoxidation reaction of the xanthophyll cycle plays an important role in the protection of the chloroplast against photooxidative damage. Violaxanthin is bound to the antenna proteins of both photosystems. In photosystem II, the formation of zeaxanthin is essential for the pH-dependent dissipation of excess light energy as heat. Violaxanthin bound to site V1 and N1 is easily accessible for de-epoxidation, whereas violaxanthin bound to L2 is only partially and/or with the slower kinetics converible to zeaxanthin); Solanum lycopersicum [Wehner 2004]
- antheraxanthin + ascorbate -> zeaxanthin + dehydroascorbate + H2O (reaction of the xanthophyll cycle); Triticum aestivum [Latowski 2004]
- antheraxanthin + ascorbate -> zeaxanthin + dehydroascorbate + H2O (the violaxanthin/antheraxanthin cycle in Mantionella is caused by the interaction of the slow second de-epoxidation step and the relatively fast epoxidation of antheraxanthin to violaxanthin); Mantoniella squamata [Frommolt 2001]
- antheraxanthin + ascorbate -> zeaxanthin + dehydroascorbate + H2O (violaxanthin de-epoxidase and zeaxanthin epoxidase catalyze the addition and removal of epoxide groups in carotenoids of xanthophyll cycle in plants. The xanthophyll cycle is implicated in protecting the photosynthetoic apparatus from excessive light); Arabidopsis thaliana, Nicotiana tabacum [Bugos 1998]
- antheraxanthin + L-ascorbate -> zeaxanthin + L-dehydroascorbate + H2O; Triticum aestivum, Mantoniella squamata, Spinacia oleracea, Mantoniella squamata CCAP 1965/1, Arabidopsis thaliana, Cucumis sativus [Latowski 2012, Schaller 2012, Fufezan 2012, Li 2013, Chen 2012]
- violaxanthin + 2 L-ascorbate -> zeaxanthin + 2 L-dehydroascorbate + 2 H2O; Arabidopsis thaliana [Fufezan 2012]
- violaxanthin + 2 L-ascorbate -> zeaxanthin + 2 L-dehydroascorbate + 2 H2O (overall reaction); Arabidopsis thaliana, Spinacia oleracea, Arachis hypogaea [Simionato 2015, Hallin 2015, Yang 2015]
- violaxanthin + 2 L-ascorbate; comment, then products: overall reaction zeaxanthin + 2 L-dehydroascorbate + 2 H2O; Spinacia oleracea [Hallin 2016]
- violaxanthin + ascorbate -> antheraxanthin + dehydroascorbate + H2O; Triticum aestivum, Spinacia oleracea, Mantoniella squamata, Solanum lycopersicum [Gisselsson 2004, Havir 1997, Frommolt 2001, Gao 2010]
- violaxanthin + ascorbate -> antheraxanthin + dehydroascorbate + H2O (de-epoxidation reaction of the xanthophyll cycle plays an important role in the protection of the chloroplast against photooxidative damage. Violaxanthin is bound to the antenna proteins of both photosystems. In photosystem II, the formation of zeaxanthin is essential for the pH-dependent dissipation of excess light energy as heat. Violaxanthin bound to site V1 and N1 is easily accessible for de-epoxidation, whereas violaxanthin bound to L2 is only partially and/or with the slower kinetics converible to zeaxanthin); Solanum lycopersicum [Wehner 2004]
- violaxanthin + ascorbate -> antheraxanthin + dehydroascorbate + H2O (reaction of the xanthophyll cycle); Triticum aestivum [Latowski 2004]
- violaxanthin + ascorbate -> antheraxanthin + dehydroascorbate + H2O (violaxanthin de-epoxidase and zeaxanthin epoxidase catalyze the addition and removal of epoxide groups in carotenoids of xanthophyll cycle in plants. The xanthophyll cycle is implicated in protecting the photosynthetic apparatus from excessive light); Arabidopsis thaliana, Nicotiana tabacum [Bugos 1998]
- violaxanthin + L-ascorbate -> antheraxanthin + L-dehydroascorbate + H2O; Triticum aestivum, Mantoniella squamata, Spinacia oleracea, Mantoniella squamata CCAP 1965/1, Cucumis sativus, Arabidopsis thaliana [Latowski 2012, Schaller 2012, Li 2013, Chen 2012]

Substrates and products:
- Mantoniella squamata VDE exhibits a very low ratio of the second de-epoxidation rate to the first de-epoxidation rate in thylakoids or in enzyme assays with thte purified light-harvesting complex. The interaction between the isolated light-harvesting complex and the VDE can influence the ratio of the two de-epoxidation rates. Mantoniella squamata VDE is able to de-epoxidize violaxanthin bound to spinach light harvesting complex II better than bound to Mantoniella squamata light harvesting complex II, the latter shows accumulation of intermediate antheraxanthin in the membranes, rate constants for first and second reaction step, overview; Mantoniella squamata, Mantoniella squamata CCAP 1965/1 [Schaller 2012]
- no activity with 9-cis neoxanthin and 9-cis violaxanthin; Spinacia oleracea, Mantoniella squamata [Goss 2003]
- only the epoxy-oxygen at the 5,6(5',6') position of xanthophylls are cleaved by the VDE, whereas ring-spanning epoxides at position 3,6(3',6') are not accessible to the enzyme. The structure and chemical ligands of the second jonon ring are insignificant for the de-epoxidation of the 5,6-epoxy groups of the first ring. The epoxy-free second jonon ring is not involved in the binding of the xanthophyll to the catalytic center and does not affect the enzyme reaction. Due to steric hindrance, any tested cis-configuration in the polyene chain of the xanthophylls, as well as the 8-oxy group, in fucoxanthin, prevents the de-epoxidation; Spinacia oleracea [Grotz 1999]
- all-trans-neoxanthin + ascorbate -> ? + dehydroascorbate + H2O (0.21% of the activity with violaxanthin); Mantoniella squamata [Goss 2003]
- all-trans-neoxanthin + ascorbate -> ? + dehydroascorbate + H2O (2.5% of the activity with violaxanthin); Spinacia oleracea [Goss 2003]
- antheraxanthin + acceptor -> zeaxanthin + reduced acceptor; Asplenium ceterach [Fernandez-Marin 2009]
- antheraxanthin + ascorbate -> zeaxanthin + dehydroascorbate + H2O; Spinacia oleracea, Lactuca sativa, Triticum aestivum, Lemna trisulca, Arabidopsis thaliana, Oryza sativa [Grotz 1999, Rockholm 1996, Goss 2005, Latowski 2007, Grouneva 2006, Yamamoto 2006, Goss 2008, Vaz 2009, Saga 2010]
- antheraxanthin + ascorbate -> zeaxanthin + dehydroascorbate + H2O (11% of the activity with violaxanthin); Mantoniella squamata [Goss 2003]
- antheraxanthin + ascorbate -> zeaxanthin + dehydroascorbate + H2O (146% of the activity with violaxanthin); Spinacia oleracea [Goss 2003]
- antheraxanthin + ascorbate the activity is 5.25fold higher than the activity of violaxanthin; products: zeaxanthin + dehydroascorbate + H2O; Lactuca sativa [Yamamoto 1978]
- antheraxanthin + L-ascorbate -> zeaxanthin + L-dehydroascorbate + H2O; Phyllostachys edulis [Gao 2013]
- by measuring the initial formation of the product, enzyme VDE is found to convert a large number of violaxanthin molecules to antheraxanthin before producing any zeaxanthin, favoring a model where violaxanthin is bound non-symmetrically in VDE, overview; products: (not stated); Spinacia oleracea [Hallin 2016]
- cryptoxanthin epoxide + ascorbate 92% of the activity with violaxanthin; products: (not stated); Lactuca sativa [Yamamoto 1978]
- cryptoxanthin-5,6,5',6'-di-epoxide + ascorbate -> ? + dehydroascorbate + H2O (36.5% of the activity with violaxanthin); Mantoniella squamata [Goss 2003]
- cryptoxanthin-5,6,5',6'-di-epoxide + ascorbate -> ? + dehydroascorbate + H2O (54% of the activity with violaxanthin); Spinacia oleracea [Goss 2003]
- cryptoxanthin-5,6-epoxide + ascorbate -> ? + dehydroascorbate + H2O (1% of the activity with violaxanthin); Mantoniella squamata [Goss 2003]
- cryptoxanthin-5,6-epoxide + ascorbate -> ? + dehydroascorbate + H2O (12.5% of the activity with violaxanthin); Spinacia oleracea [Goss 2003]
- diadinoxanthin + ascorbate -> ? + dehydroascorbate + H2O (11% of the activity with violaxanthin); Mantoniella squamata [Goss 2003]
- diadinoxanthin + ascorbate -> ? + dehydroascorbate + H2O (69% of the activity with violaxanthin); Spinacia oleracea [Goss 2003]
- diadinoxanthin + ascorbate the activity is 2.25fold higher than the activity of violaxanthin; products: (not stated); Lactuca sativa [Yamamoto 1978]
- lutein epoxide + ascorbate the activity is 1.33fold higher than the activity of violaxanthin; products: (not stated); Lactuca sativa [Yamamoto 1978]
- lutein-5,6-epoxide + ascorbate -> ? + dehydroascorbate + H2O (110% of the activity with violaxanthin); Spinacia oleracea [Goss 2003]
- lutein-5,6-epoxide + ascorbate -> ? + dehydroascorbate + H2O (20% of the activity with violaxanthin); Mantoniella squamata [Goss 2003]
- neoxanthin + ascorbate 10% of the activity with violaxanthin; products: (not stated); Lactuca sativa [Yamamoto 1978]
- the enzyme is inactive against monoepoxy and diepoxy beta-carotene, antheraxanthin-A and lutein epoxide; products: (not stated); Lactuca sativa [Yamamoto 1978]
- violaxanthin + 2 L-ascorbate -> zeaxanthin + 2 L-dehydroascorbate + 2 H2O (overall reaction); Phyllostachys edulis [Gao 2013]
- violaxanthin + 2 L-ascorbate overall reaction; products: zeaxanthin + 2 L-dehydroascorbate + 2 H2O; Spinacia oleracea [Hallin 2016]
- violaxanthin + acceptor -> antheraxanthin + reduced acceptor; Asplenium ceterach [Fernandez-Marin 2009]
- violaxanthin + ascorbate -> antheraxanthin + dehydroascorbate + H2O; Lactuca sativa, Spinacia oleracea, Mantoniella squamata, Triticum aestivum, Solanum lycopersicum, Prunus armeniaca, Lemna trisulca, Arabidopsis thaliana, Oryza sativa [Yamamoto 1978, Kawano 2000, Grotz 1999, Rockholm 1996, Goss 2003, Goss 2005, Latowski 2005, Latowski 2007, Grouneva 2006, Yamamoto 2006, Goss 2008, Vaz 2009, Saga 2010]
- violaxanthin + L-ascorbate -> antheraxanthin + L-dehydroascorbate + H2O; Phyllostachys edulis [Gao 2013]

Cofactors:
- L-ascorbate; Arabidopsis thaliana, Spinacia oleracea, Arachis hypogaea [Simionato 2015, Hallin 2015, Hallin 2016, Yang 2015]

Metals and ions:
- no stimulatory effect by 10 mM Zn2+ and 10 mM Cd2+; Solanum lycopersicum, Prunus armeniaca, Lemna trisulca [Latowski 2005]

Activators (+):
- VDE activation is triggered by a pH reduction in the thylakoids lumen occurring under saturating light, mechanism of the VDE activation, overview. VDE activation relies on a robust and redundant network, in which the four residues D98, D117, H168 and D206 play a major role; Arabidopsis thaliana [Fufezan 2012]
- effect of fluidity of hydrophobic fraction of inverted micelles composed of different types of lipids on enzyme activity, best activation by monogalactosyldiacylglycerol; Triticum aestivum [Latowski 2012]
- sequence analysis and site directed mutagenesis show that 12 cysteines are conserved in most photosynthetic eukaryotes and they are also fundamental for the activity of VDE from Arabidopsis thaliana, being involved in the formation of several structural/regulatory disulfide bonds; Arabidopsis thaliana [Simionato 2015]
- the gel to liquid-crystalline phase transition in the single lipid component systems strongly enhances both the solubilization of the xanthophyll cycle pigment violaxanthin in the membrane and the activity of the violaxanthin de-epoxidase. This phase transition has a significantly stronger impact on violaxanthin de-epoxidase activity than the transition from the liquid-crystalline phase to the inverted hexagonal phase. Especially at higher temperatures increased violaxanthin de-epoxidase reaction rates are detected in the presence of the liquid-crystalline phase compared to those in the presence of HII phase forming lipids. The HII phase is better suited to maintain high violaxanthin de-epoxidase activities at lower temperatures; Spinacia oleracea [Vieler 2008]
- digalactosyldiacylglyceride (0.0067 mM, supports slow but nevertheless complete to nearly complete de-epoxidation); Arabidopsis thaliana [Yamamoto 2006]
- Lipid (the enzyme requires lipid inverted hexagonal structures for activity); Triticum aestivum [Latowski 2004]
- monogalactosyldiacylglyceride (0.01 mM, supports rapid and complete de-epoxidation); Arabidopsis thaliana [Yamamoto 2006]
- monogalactosyldiacylglycerol (0.0116 mM is needed to achieve saturation of the de-epoxidation reaction); Triticum aestivum [Goss 2005]
- monogalactosyldiacylglycerol required for an active enzyme. Optimal ratio of monogalactosyldiacylglycerol to the substrate violaxanthin is 28:1; Lactuca sativa [Yamamoto 1978]
- phosphatidylcholine (supports slow and incomplete de-epoxidation); Arabidopsis thaliana [Yamamoto 2006]

Inhibitors (-):
- no inhibition by glucose, glucosamine, galactose, galactosamine, mannose and mannosamine at a concentration of 0.5%; Lemna trisulca [Latowski 2007]
- no inhibitory effect by 10 mM Zn2+ and 10 mM Cd2+; Lemna trisulca, Prunus armeniaca, Solanum lycopersicum [Latowski 2005]
- replacement of monogalactosyldiacylglycerol with digalactosyldiacylglycerol or phosphatidylcholine (PC) in the assay medium results in a strong inhibition of xanthophyll cycle pigments, violaxanthin and diadinoxanthin de-epoxidation. VDE and DDE activity depends not on the chemical character of lipids but on the kind of structure they form in water environment; Spinacia oleracea [Latwoski 2007]
- Cys (2.7 mM, 50% inhibition); Spinacia oleracea [Havir 1997]
- dithiothreitol; Asplenium ceterach, Spinacia oleracea, Arabidopsis thaliana [Fernandez-Marin 2009, Goss 2008, Simionato 2015]
- dithiothreitol (0.055 mM, 50% inhibition. The rate of conversion of violaxanthin to antheraxanthin is relatively unchanged whereas the conversion of antheraxanthin to zeaxanthin is 50-80% inhibited); Spinacia oleracea [Havir 1997]
- mercaptoethanol (0.68 mM, 50% inhibition); Spinacia oleracea [Havir 1997]
- o-phenanthroline (0.025 mM, 50% inhibition. The rate of conversion of violaxanthin to antheraxanthin is relatively unchanged whereas the conversion of antheraxanthin to zeaxanthin is 50-80% inhibited); Spinacia oleracea [Havir 1997]
- pepstatin (50% inhibition at 0.12 mM, reversible, protonation-induced structural change of the enzyme); Spinacia oleracea [Kawano 2000]
- pepstatin A; Spinacia oleracea, Arabidopsis thaliana [Kuwabara 1999, Saga 2010]
- zeaxanthin (product inhibition); Spinacia oleracea [Havir 1997]

KM:
- 0.000352 mM for violaxanthin; Lactuca sativa [Rockholm 1996]
- 0.0016 mM for antheraxanthin (pH 5.2, 29°C); Spinacia oleracea [Frommolt 2001]
- 0.0033 mM for violaxanthin (pH 5.2, 29°C); Spinacia oleracea, Mantoniella squamata [Frommolt 2001]
- 0.005 mM for violaxanthin; Spinacia oleracea [Havir 1997]
- 0.0053 mM for antheraxanthin; Spinacia oleracea [Havir 1997]
- 0.006 mM for antheraxanthin (pH 5.2, 29°C); Mantoniella squamata [Frommolt 2001]
- 11.1 mM for violaxanthin; Spinacia oleracea [Grotz 1999]
- 2.3 mM for ascorbate (at pH 5.0, with 0.0004 mM violaxanthin and 0.0116 mM monogalactosyldiacylglycerol in reaction medium containing 10 mM KCl, 5 mM MgCl2 and 40 mM morpholinoethanesulfonic acid); Spinacia oleracea [Grouneva 2006]
- 4.4 mM for ascorbate; Lactuca sativa [Rockholm 1996]
- 5.3 mM for antheraxanthin; Spinacia oleracea [Grotz 1999]

Specific activity:
- 0.015 µmol/min/mg (pH 7.4, 25°C); Phyllostachys edulis [Gao 2013]
- 19 µmol/min/mg; Spinacia oleracea [Havir 1997]
- 916 µmol/min/mg; Lactuca sativa [Rockholm 1996]

Function:
- enzyme VDE is active in its completely oxidized form presenting six disulfide bonds. Redox titration show that VDE activity is sensitive to variation in redox potential, suggesting the possibility that dithiol/disulfide exchange reactions may represent a mechanism for VDE regulation; Arabidopsis thaliana [Simionato 2015]
- molecular dynamics and simulations, overview; Arabidopsis thaliana [Fufezan 2012]
- evolution (nucleotide diversity analysis of VDE1 in maize and teosinte indicates that its exon has less genetic variation, consistent with the conserved function of VDE1 in plants. In addition, dramatically reduced nucleotide diversity, fewer haplotypes and a significantly negative parameter deviation for Tajima's D test of ZmVDE1 in maize and teosinte suggest that a potential selective force has acted across the ZmVDE1 locus. A 4.2 Mb selective sweep with low recombination surrounding the ZmVDE1 locus has resulted in severely reduced nucleotide diversity on chromosome 2. Natural selection and the conserved domains of ZmVDE1 might show an important role in the xanthophyll cycle of the carotenoid biosynthesis pathway. Maize domestication involves a radical phenotypic transformation, resulting in an unbranched plant with numerous exposed seed attached to a cob in 20 rows or more. The dramatic morphological changes from teosinte to maize likely involved alterations in only a few significant genes with large effect. Evolution of the ZmVDE1 locus in maize and teosinte, overview); Zea mays subsp. mays, Zea mays subsp. parviglumis [Xu 2016]
- evolution (the four putative activation residues D98, D117, H168 and D206 play are all conserved in plants but not in diatoms); Arabidopsis thaliana [Fufezan 2012]
- evolution (the violaxanthin cycle: under strong light conditions, enzyme violaxanthin de-epoxidase catalyses de-epoxidation of violaxanthin (Vx) to zeaxanthin via antheraxanthin as an intermediate product. This type of the cycle exists in higher plants, ferns, mosses and some group of algae); Triticum aestivum [Latowski 2012]
- malfunction (a reduction in enzyme expression results in greater photosensitivity); Arabidopsis thaliana [Chen 2012]
- malfunction (mutational reduction of the disulfides in the enzyme results in loss of a rigid structure and a decrease in thermal stability of 15°C); Spinacia oleracea [Hallin 2015]
- metabolism (natural selection and the conserved domains of ZmVDE1 might show an important role in the xanthophyll cycle of the carotenoid biosynthesis pathway); Zea mays subsp. mays, Zea mays subsp. parviglumis [Xu 2016]
- metabolism (the xanthophyll cycle is an important photoprotective process functioning in plants. One of its forms, the violaxanthin cycle, involves interconversion between violaxanthin, antheraxanthin, and zeaxanthin); Triticum aestivum [Latowski 2012]
- physiological function (VDE is a water soluble lumenal protein that undergoes a conformational change when pH drops due to formation of the light-driven proton gradient across the thylakoid membrane. The change in enzyme conformation is accompanied by the functional binding of the enzymes to the thylakoid membrane, where the substrate violaxanthin is located); Triticum aestivum [Latowski 2012]
- physiological function (role of peanut VDE increasing the xanthophyll cycle and the de-epoxidation state, overview. Overexpressing AhVDE protect membrane from damage under stress alleviating the damage of peroxidation and RNAi aggregated by such damage); Arachis hypogaea [Yang 2015]
- physiological function (the carotenoid zeaxanthin, synthesized from violaxanthin by violaxanthin de-epoxidase plays a major role in the protection from excess illumination); Arabidopsis thaliana [Fufezan 2012]
- physiological function (the endogenous level of the enzyme is rate-limiting for non-photochemical quenching in Arabidopsis under subsaturating but not saturating light and can become rate-limiting under chilling conditions); Arabidopsis thaliana [Chen 2012]
- physiological function (the expression of the violaxanthin de-epoxidase gene in transgenic plants affects the sensitivity of photosystem II photoinhibition to high light and chilling stress); Solanum lycopersicum [Gao 2010]
- physiological function (translation initiation factor eIFiso4G expression is required to regulate violaxanthin de-epoxidase expression and to support photosynthetic activity. An increase in the transcript and protein levels of violaxanthin de-epoxidase in the eIFiso4G loss of function mutant and an increase in its xanthophyll de-epoxidation state correlate with the higher quenching through dissipation as heat associated with loss of eIFiso4G expression); Arabidopsis thaliana [Chen 2014]
- physiological function (violaxanthin de-epoxidase (VDE) catalyses the conversion of violaxanthin to zeaxanthin at the lumen side of the thylakoids during exposure to intense light); Spinacia oleracea [Hallin 2015]
- physiological function (violaxanthin de-epoxidase (VDE) has a critical role in the carotenoid biosynthesis pathway, which is involved in protecting the photosynthesis apparatus from damage caused by excessive light. The enzyme functions as an important synthetase involved in nutrient accumulation in maize kernels. VDE has a conserved function in plants); Zea mays subsp. mays [Xu 2016]
- physiological function (violaxanthin de-epoxidase (VDE) has a critical role in the carotenoid biosynthesis pathway, which is involved in protecting the photosynthesis apparatus from damage caused by excessive light. VDE has a conserved function in plants); Zea mays subsp. parviglumis [Xu 2016]
- physiological function (violaxanthin de-epoxidase plays an important role in protecting the photosynthetic apparatus from photo-damage by dissipating excessively absorbed light energy as heat, via the conversion of violaxanthin (V) to intermediate product antheraxanthin and final product zeaxanthin under high light stress); Cucumis sativus [Li 2013]
- physiological function (violaxanthin to zeaxanthin conversion is catalyzed by the lumenal enzyme violaxanthin de-epoxidase (VDE), using ascorbate as reducing power. Enzyme VDE is activated by a decrease of pH in the lumen, occurring when light driven proton translocation across the thylakoids membrane exceeds ATPase activity. The redox potential has a major influence on enzyme VDE activity, overview); Arabidopsis thaliana [Simionato 2015]
- physiological function photosynthetic organisms need protection against excessive light. By using non-photochemical quenching, where the excess light is converted into heat, the organism can survive at higher light intensities. This process is partly initiated by the formation of zeaxanthin, which is achieved by the de-epoxidation of violaxanthin and antheraxanthin to zeaxanthin. This reaction is catalyzed by violaxanthin de-epoxidase (VDE); Spinacia oleracea [Hallin 2016]
- VDE enzyme activity is possible without the C-terminal domain but not without the N-terminal domain. The N-terminal domain shows no VDE activity by itself, but when separately expressed domains are mixed, VDE activity is possible; Spinacia oleracea [Hallin 2016]

References:
[Yamamoto 1978] Yamamoto, H.Y.; Higashi, R.M. Violaxanthin de-epoxidase. Lipid composition and substrate specificity (1978), Arch. Biochem. Biophys., 190, 514-522.
[Latowski 2000] Latowski, D.; Kostecka, A.; Strzalka, K. Effect of monogalactosyldiacylglycerol and other thylakoid lipids on violaxanthin de-epoxidation in liposomes (2000), Biochem. Soc. Trans., 28, 810-812.
[Latowski 2004] Latowski, D.; Akerlund, H.E.; Strzalka, K. Violaxanthin de-epoxidase, the xanthophyll cycle enzyme, requires lipid inverted hexagonal structures for its activity (2004), Biochemistry, 43, 4417-4420.
[Kawano 2000] Kawano, M.; Kuwabara, T. pH-dependent reversible inhibition of violaxanthin de-epoxidase by pepstatin related to protonation-induced structural change of the enzyme (2000), FEBS Lett., 481, 101-104.
[Bugos 1998] Bugos, R.C.; Hieber, A.D.; Yamamoto, H.Y. Xanthophyll cycle enzymes are members of the lipocalin family, the first identified from plants (1998), J. Biol. Chem., 273, 15321-15324.
[Wehner 2004] Wehner, A.; Storf, S.; Jahns, P.; Schmid, V.H. De-epoxidation of violaxanthin in light-harvesting complex I proteins (2004), J. Biol. Chem., 279, 26823-26829.
[Grotz 1999] Grotz, B.; Molnar, P.; Stransky, H.; Hager, A. Substrate specificity and functional aspects of violaxanthin-de-epoxidase, an enzyme of the xanthophyll cycle (1999), J. Plant Physiol., 154, 437-446.
[Arvidsson 1996] Arvidsson, P.O.; Eva Bratt, C.; Carlsson, M.; Aakerlund, H.E. Purification and identification of the violaxanthin deepoxidase as a 43 kDa protein (1996), Photosynth. Res., 49, 119-129.
[Emanuelsson 2003] Emanuelsson, A.; Eskling, M.; Akerlund, H.E. Chemical and mutational modification of histidines in violaxanthin de-epoxidase from Spinacia oleracea (2003), Physiol. Plant., 119, 97-104.
[Gisselsson 2004] Gisselsson, A.; Szilagyi, A.; Akerlund, H.E. Role of histidines in the binding of violaxanthin de-epoxidase to the thylakoid membrane as studied by site-directed mutagenesis (2004), Physiol. Plant., 122, 337-343.
[Kuwabara 1999] Kuwabara, T.; Hasegawa, M.; Kawano, M.; Takaichi, S. Characterization of violaxanthin de-epoxidase purified in the presence of Tween 20: effects of dithiothreitol and pepstatin A (1999), Plant Cell Physiol., 40, 1119-1126.
[Rockholm 1996] Rockholm, D.C.; Yamamoto, H.Y. Violaxanthin de-epoxidase (1996), Plant Physiol., 110, 697-703.
[Bugos 1999] Bugos, R.C.; Chang, S.H.; Yamamoto, H.Y. Developmental expression of violaxanthin de-epoxidase in leaves of tobacco growing under high and low light (1999), Plant Physiol., 121, 207-214.
[Havir 1997] Havir, E.A.; Tausta, S.L.; Peterson, R.B. Purification and properties of violaxanthin de-epoxidase from spinach (1997), Plant Sci., 123, 57-66.
[Hager 1994] Hager, A.; Holocher, K. Localization of the xanthophyll-cycle enzyme violaxanthin de-epoxidase within the thylakoid lumen and abolition of its mobility by a (light-dependent) pH decrease (1994), Planta, 192, 581-589.
[Jahns 1999] Jahns, P.; Heyde, S. Dicyclohexylcarbodiimide alters the pH dependence of violaxanthin de-epoxidation (1999), Planta, 207, 393-400.
[Frommolt 2001] Frommolt, R.; Goss, R.; Wilhelm, C. The de-epoxidase and epoxidase reactions of Mantoniella squamata (Prasinophyceae) exhibit different substrate-specific reaction kinetics compared to spinach (2001), Planta, 213, 446-456.
[Hieber 2002] Hieber, A.D.; Bugos, R.C.; Verhoeven, A.S.; Yamamoto, H.Y. Overexpression of violaxanthin de-epoxidase: properties of C-terminal deletions on activity and pH-dependent lipid binding (2002), Planta, 214, 476-483.
[Goss 2003] Goss, R. Substrate specificity of the violaxanthin de-epoxidase of the primitive green alga Mantoniella squamata (Prasinophyceae) (2003), Planta, 217, 801-812.
[Goss 2005] Goss, R.; Lohr, M.; Latowski, D.; Grzyb, J.; Vieler, A.; Wilhelm, C.; Strzalka, K. Role of hexagonal structure-forming lipids in diadinoxanthin and violaxanthin solubilization and de-epoxidation (2005), Biochemistry, 44, 4028-4036.
[Latowski 2005] Latowski, D.; Kruk, J.; Strzaska, K. Inhibition of zeaxanthin epoxidase activity by cadmium ions in higher plants (2005), J. Inorg. Biochem., 99, 2081-2087.
[Latowski 2007] Latowski, D.; Banas, A.K.; Strzaska, K.; Gabrys, H. Amino sugars - new inhibitors of zeaxanthin epoxidase, a violaxanthin cycle enzyme (2007), J. Plant Physiol., 164, 231-237.
[Grouneva 2006] Grouneva, I.; Jakob, T.; Wilhelm, C.; Goss, R. Influence of ascorbate and pH on the activity of the diatom xanthophyll cycle-enzyme diadinoxanthin de-epoxidase (2006), Physiol. Plant., 126, 205-211.
[Yamamoto 2006] Yamamoto, H.Y. Functional roles of the major chloroplast lipids in the violaxanthin cycle (2006), Planta, 224, 719-724.
[Vieler 2008] Vieler, A.; Scheidt, H.A.; Schmidt, P.; Montag, C.; Nowoisky, J.F.; Lohr, M.; Wilhelm, C.; Huster, D.; Goss, R. The influence of phase transitions in phosphatidylethanolamine models on the activity of violaxanthin de-epoxidase (2008), Biochim. Biophys. Acta, 1778, 1027-1034.
[Latwoski 2007] Latwoski, D.; Goss, R.; Grzyb, J.; Akerlund, H.; Burda, K.; Kruk, J.; Strzalka, K. De-epoxidases of xanthophyll cycles require non-bilayer lipids for their activity (2007), Biologija (Vilnius), 53, 16-20.
[Fernandez-Marin 2009] Fernandez-Marin, B.; Balaguer, L.; Esteban, R.; Becerril, J.M.; Garcia-Plazaola, J.I. Dark induction of the photoprotective xanthophyll cycle in response to dehydration (2009), J. Plant Physiol., 166, 1734-1744.
[Han 2009] Han, H.; Gao, S.; Li, B.; Dong, X.C.; Feng, H.L.; Meng, Q.W. Overexpression of violaxanthin de-epoxidase gene alleviates photoinhibition of PSII and PSI in tomato during high light and chilling stress (2009), J. Plant Physiol., 167, 176-183.
[Goss 2008] Goss, R.; Opitz, C.; Lepetit, B.; Wilhelm, C. The synthesis of NPQ-effective zeaxanthin depends on the presence of a transmembrane proton gradient and a slightly basic stromal side of the thylakoid membrane (2008), Planta, 228, 999-1009.
[Coesel 2008] Coesel, S.; Obornik, M.; Varela, J.; Falciatore, A.; Bowler, C. Evolutionary origins and functions of the carotenoid biosynthetic pathway in marine diatoms (2008), PLoS ONE, 3, e2896.
[Vaz 2009] Vaz, J.; Sharma, P. Photoinhibition and photosynthetic acclimation of rice (Oryza sativa L. cv Jyothi) plants grown under different light intensities and photoinhibited under field conditions (2009), Indian J. Biochem. Biophys., 46, 253-260.
[Saga 2010] Saga, G.; Giorgetti, A.; Fufezan, C.; Giacometti, G.M.; Bassi, R.; Morosinotto, T. Mutation analysis of violaxanthin de-epoxidase identifies substrate-binding sites and residues involved in catalysis (2010), J. Biol. Chem., 285, 23763-23770.
[Gao 2010] Gao, S.; Han, H.; Feng, H.L.; Zhao, S.J.; Meng, Q.W. Overexpression and suppression of violaxanthin de-epoxidase affects the sensitivity of photosystem II photoinhibition to high light and chilling stress in transgenic tobacco (2010), J. Integr. Plant Biol., 52, 332-339.
[Latowski 2012] Latowski, D.; Goss, R.; Bojko, M.; Strzałka, K. Violaxanthin and diadinoxanthin de-epoxidation in various model lipid systems (2012), Acta Biochim. Pol., 59, 101-103.
[Schaller 2012] Schaller, S.; Latowski, D.; Jemiola-Rzeminska, M.; Quaas, T.; Wilhelm, C.; Strzalka, K.; Goss, R. The investigation of violaxanthin de-epoxidation in the primitive green alga Mantoniella squamata (Prasinophyceae) indicates mechanistic differences in xanthophyll conversion to higher plants (2012), Phycologia, 51, 359-370.
[Fufezan 2012] Fufezan, C.; Simionato, D.; Morosinotto, T. Identification of key residues for pH dependent activation of violaxanthin de-epoxidase from Arabidopsis thaliana (2012), PLoS ONE, 7, e35669.
[Li 2013] Li, X.; Zhao, W.; Sun, X.; Huang, H.; Kong, L.; Niu, D.; Sui, X.; Zhang, Z. Molecular cloning and characterization of violaxanthin de-epoxidase (CsVDE) in cucumber (2013), PLoS ONE, 8, e64383.
[Chen 2012] Chen, Z.; Gallie, D.R. Violaxanthin de-epoxidase is rate-limiting for non-photochemical quenching under subsaturating light or during chilling in Arabidopsis (2012), Plant Physiol. Biochem., 58, 66-82.
[Chen 2014] Chen, Z.; Jolley, B.; Caldwell, C.; Gallie, D.R. Eukaryotic translation initiation factor eIFiso4G is required to regulate violaxanthin de-epoxidase expression in Arabidopsis (2014), J. Biol. Chem., 289, 13926-13936.
[Gao 2013] Gao, Z.; Liu, Q.; Zheng, B.; Chen, Y. Molecular characterization and primary functional analysis of PeVDE, a violaxanthin de-epoxidase gene from bamboo (Phyllostachys edulis) (2013), Plant Cell Rep., 32, 1381-1391.
[Simionato 2015] Simionato, D.; Basso, S.; Zaffagnini, M.; Lana, T.; Marzotto, F.; Trost, P.; Morosinotto, T. Protein redox regulation in the thylakoid lumen the importance of disulfide bonds for violaxanthin de-epoxidase (2015), FEBS Lett., 589, 919-923 .
[Xu 2016] Xu, J.; Li, Z.; Yang, H.; Yang, X.; Chen, C.; Li, H. Genetic diversity and molecular evolution of a violaxanthin de-epoxidase gene in maize (2016), Front. Genet., 7, 131 .
[Li 2015] Li, X.; Sui, X.; Zhao, W.; Huang, H.; Chen, Y.; Zhang, Z. Characterization of cucumber violaxanthin de-epoxidase gene promoter in Arabidopsis (2015), J. Biosci. Bioeng., 119, 470-477 .
[Hallin 2015] Hallin, E.I.; Guo, K.; Akerlund, H.E. Violaxanthin de-epoxidase disulphides and their role in activity and thermal stability (2015), Photosynth. Res., 124, 191-198 .
[Hallin 2016] Hallin, E.I.; Guo, K.; Akerlund, H.E. Functional and structural characterization of domain truncated violaxanthin de-epoxidase (2016), Physiol. Plant., 157, 414-421 .
[Yang 2015] Yang, S.; Meng, D.Y.; Hou, L.L.; Li, Y.; Guo, F.; Meng, J.J.; Wan, S.B.; Li, X.G. Peanut violaxanthin de-epoxidase alleviates the sensitivity of PSII photoinhibition to heat and high irradiance stress in transgenic tobacco (2015), Plant Cell Rep., 34, 1417-1428 .